Glycan: (Glc)3
KEGG glycan G01136

## Properties
Mass: 504.4
Composition: (Glc)3
